Urea cycle and metabolism of amino groups in Synechocystis sp. PCC 6803
Subsystem of iJN678, a genome-scale metabolic model of Synechocystis sp. PCC 6803. It holds 8 reactions and 8 genes.

1. Acetylornithine transaminase, EC 2.6.1.11
   N2-Acetyl-L-ornithine + 2-Oxoglutarate <=> N-Acetyl-L-glutamate 5-semialdehyde + L-Glutamate  (cytosol)
   Genes: argD

2. N-acetyl-g-glutamyl-phosphate reductase, EC 1.2.1.38
   N-Acetyl-L-glutamate 5-semialdehyde + NADP+ + Phosphate <=> N-Acetyl-L-glutamyl 5-phosphate + H+ + NADPH  (cytosol)
   Genes: argC

3. N-acetylglutamate synthase, EC 2.3.1.1
   Acetyl-CoA + L-Glutamate => N-Acetyl-L-glutamate + CoA + H+  (cytosol)
   Genes: argJ

4. Acetylglutamate kinase, EC 2.7.2.8
   N-Acetyl-L-glutamate + ATP => N-Acetyl-L-glutamyl 5-phosphate + ADP  (cytosol)
   Genes: argB

5. Ornithine transacetylase, EC 2.3.1.35
   N2-Acetyl-L-ornithine + L-Glutamate <=> N-Acetyl-L-glutamate + Ornithine  (cytosol)
   Genes: argJ or ama

6. Glutamate 5-kinase, EC 2.7.2.11
   ATP + L-Glutamate => ADP + L-Glutamate 5-phosphate  (cytosol)
   Genes: proB

7. Glutamate-5-semialdehyde dehydrogenase, EC 1.2.1.41
   L-Glutamate 5-phosphate + H+ + NADPH => L-Glutamate 5-semialdehyde + NADP+ + Phosphate  (cytosol)
   Genes: proA or proA

8. 4-aminobutyrate transaminase, EC 2.6.1.19
   4-Aminobutanoate + 2-Oxoglutarate => L-Glutamate + Succinic semialdehyde  (cytosol)
   Genes: argD or hemL

Genes: argD, argB, argJ, argC, proB, proA, ama, hemL